GJB2
Type: protein
Organism: Homo sapiens
Identifier: P29033
Protein name: Gap junction beta-2 protein

Curated causal relations that act on it:
1. DNM2 (Dynamin-2) down-regulates GJB2 by binding.
  Evidence (PMID 25263585; Homo sapiens): This study identifies dynamin 2 (dyn2) as a cx26 interactor in yeast and mammalian cells / we demonstrate that dyn2 regulates cx26 endocytosis and ubiquitination
2. ZEB2 (Zinc finger E-box-binding homeobox 2) represses the expression of GJB2 by transcriptional regulation.
  Evidence (PMID 16314317; Homo sapiens): SIP1/ZEB2 is a member of the δEF-1 family of two-handed zinc finger nuclear factors. The expression of these transcription factors is associated with epithelial mesenchymal transitions (EMT) during development. we could demonstrate physical interaction at the chromatin level between SIP1 and the promoter regions of E-cadherin, plakophilin 2, connexin 26 and ZO-3, all of which contain SIP1-binding sites. Hence, we have to conclude that E-cadherin and other junctional genes are simultaneously downregulated as part of the SIP1 driven reprogramming during EMT.